previtamin D3 (Homo sapiens): relations recorded in Recon X
These relations were computed from reaction records, so a cited paper may support only one of the underlying steps.

previtamin D3 is produced from calciol [PMID 8392061]; cholesta-5,7-dien-3beta-ol [PMID 6281884]; lumisterol 3 [PMID 6281884]; tachysterol 3 [PMID 6281884].
previtamin D3 is used to produce calciol [PMID 8392061]; cholesta-5,7-dien-3beta-ol [PMID 6281884]; lumisterol 3 [PMID 6281884]; tachysterol 3 [PMID 6281884].